Reaction: H(+) (MNXM1) + phenol (MNXM320) + Dialkyl phosphate (MNXM731406) = Aryl dialkyl phosphate (MNXM739564) + H2O (WATER)
Mass and charge balanced.

The same reaction in each source database:
- ModelSEED: H2O + Aryl dialkyl phosphate = H+ + Phenol + Dialkyl phosphate

Names: R03979; aryldialkylphosphatase
EC numbers: 3.1.8.1 (aryldialkylphosphatase)
Source identifiers: ModelSEED rxn11584
MetaNetX MNXR148483
